Left side:
- an alpha-L-Fuc-(1->2)-beta-D-Gal-(1->4)-beta-D-Glc derivative [α-L-Fuc-(1→2)-β-D-Gal-(1→4)-β-D-Glc]: CHEBI:233964; formula C18H31O15R, charge 0; SMILES *O[C@@H]1O[C@H](CO)[C@@H](O[C@@H]2O[C@H](CO)[C@H](O)[C@H](O)[C@H]2O[C@@H]2O[C@@H](C)[C@@H](O)[C@@H](O)[C@@H]2O)[C@H](O)[C@H]1O
- UDP-N-acetyl-alpha-D-galactosamine [UDP-N-acetyl-α-D-galactosamine(2−)]: CHEBI:67138; formula C17H25N3O17P2, charge -2; SMILES CC(=O)N[C@H]1[C@@H](OP(=O)([O-])OP(=O)([O-])OC[C@H]2O[C@@H](n3ccc(=O)[nH]c3=O)[C@H](O)[C@@H]2O)O[C@H](CO)[C@H](O)[C@@H]1O
Right side:
- an alpha-D-GalNAc-(1->3)-[alpha-L-Fuc-(1->2)]-beta-D-Gal-(1->4)-beta-D-Glc derivative [α-D-GalNAc-(1→3)-[α-L-Fuc-(1→2)]-β-D-Gal-(1→4)-β-D-Glc]: CHEBI:233969; formula C26H44NO20R, charge 0; SMILES *O[C@@H]1O[C@H](CO)[C@@H](O[C@@H]2O[C@H](CO)[C@H](O)[C@H](O[C@H]3O[C@H](CO)[C@H](O)[C@H](O)[C@H]3NC(C)=O)[C@H]2O[C@@H]2O[C@@H](C)[C@@H](O)[C@@H](O)[C@@H]2O)[C@H](O)[C@H]1O
- UDP [UDP(3−)]: CHEBI:58223; formula C9H11N2O12P2, charge -3; SMILES O=c1ccn([C@@H]2O[C@H](COP(=O)([O-])OP(=O)([O-])[O-])[C@@H](O)[C@H]2O)c(=O)[nH]1
- H(+) [hydron]: CHEBI:15378; formula H, charge 1; SMILES [H+]
Reaction SMILES (left to right): *O[C@@H]1O[C@H](CO)[C@@H](O[C@@H]2O[C@H](CO)[C@H](O)[C@H](O)[C@H]2O[C@@H]2O[C@@H](C)[C@@H](O)[C@@H](O)[C@@H]2O)[C@H](O)[C@H]1O.CC(=O)N[C@H]1[C@@H](OP(=O)([O-])OP(=O)([O-])OC[C@H]2O[C@@H](N3C=CC(=O)NC3=O)[C@H](O)[C@@H]2O)O[C@H](CO)[C@H](O)[C@@H]1O>>*O[C@@H]1O[C@H](CO)[C@@H](O[C@@H]2O[C@H](CO)[C@H](O)[C@H](O[C@H]3O[C@H](CO)[C@H](O)[C@H](O)[C@H]3NC(C)=O)[C@H]2O[C@@H]2O[C@@H](C)[C@@H](O)[C@@H](O)[C@@H]2O)[C@H](O)[C@H]1O.O=C1C=CN([C@@H]2O[C@H](COP(=O)([O-])OP(=O)([O-])[O-])[C@@H](O)[C@H]2O)C(=O)N1.[H+]
Status: approved, chemically balanced.

Literature: PMID:18842049

These participants make up RHEA:84511: an alpha-L-Fuc-(1->2)-beta-D-Gal-(1->4)-beta-D-Glc derivative + UDP-N-acetyl-alpha-D-galactosamine = an alpha-D-GalNAc-(1->3)-[alpha-L-Fuc-(1->2)]-beta-D-Gal-(1->4)-beta-D-Glc derivative + UDP + H(+)
Gene Ontology function: GO:0004380 glycoprotein-fucosylgalactoside alpha-N-acetylgalactosaminyltransferase activity
Comment: Citation (not indexed by PubMed): DOI: 10.1021/acscatal.6b02755 J Ye, X Liu, P Peng, W Yi, X Chen, F Wang, H Cao (2016) Diversity-oriented enzymatic modular assembly of ABO histo-blood group antigens. ACS Catalysis, 6, 12, 8140-8144
Specific form of: an alpha-L-fucosyl-(1->2)-beta-D-galactosyl derivative + UDP-N-acetyl-alpha-D-galactosamine = an N-acetyl-alpha-D-galactosaminyl-(1->3)-[alpha-L-fucosyl-(1->2)]-beta-D-galactosyl derivative + UDP + H(+) (RHEA:19021)
